Tetrahydrofolate interconversion in Pseudomonas aeruginosa (strain ATCC 15692 / DSM 22644 / CIP 104116 / JCM 14847 / LMG 12228 / 1C / PRS 101 / PAO1)

Class: One-carbon metabolism

Member: Bifunctional protein FolD, gene folD (PA1796), UniProt Q9I2U6, EC 1.5.1.5, 3.5.4.9
  (6R)-5,10-methylene-5,6,7,8-tetrahydrofolate + NADP(+) = (6R)-5,10-methenyltetrahydrofolate + NADPH [RHEA:22812] PMID:22558288
  (6R)-5,10-methenyltetrahydrofolate + H2O = (6R)-10-formyltetrahydrofolate + H(+) [RHEA:23700] PMID:22558288
  Evidence for the pathway: by sequence model
Member: Serine hydroxymethyltransferase 1, gene glyA1 (PA5415), UniProt Q9HTE9, EC 2.1.2.1
  (6R)-5,10-methylene-5,6,7,8-tetrahydrofolate + glycine + H2O = (6S)-5,6,7,8-tetrahydrofolate + L-serine [RHEA:15481]
  Cofactors: pyridoxal 5'-phosphate
  Location: Cytoplasm
  Function: Catalyzes the reversible interconversion of serine and glycine with tetrahydrofolate (THF) serving as the one-carbon carrier. This reaction serves as the major source of one-carbon groups required for the biosynthesis of purines, thymidylate, methionine, and other important biomolecules. Also exhibits THF-independent aldolase activity toward beta-hydroxyamino acids, producing glycine and aldehydes, via a retro-aldol mechanism.
  Evidence for the pathway: by sequence model
Member: Serine hydroxymethyltransferase 2, gene glyA2 (PA2444), UniProt Q9I138, EC 2.1.2.1
  (6R)-5,10-methylene-5,6,7,8-tetrahydrofolate + glycine + H2O = (6S)-5,6,7,8-tetrahydrofolate + L-serine [RHEA:15481]
  Cofactors: pyridoxal 5'-phosphate
  Location: Cytoplasm
  Evidence for the pathway: by sequence model
Member: Serine hydroxymethyltransferase 3, gene glyA3 (PA4602), UniProt Q9HVI7, EC 2.1.2.1
  (6R)-5,10-methylene-5,6,7,8-tetrahydrofolate + glycine + H2O = (6S)-5,6,7,8-tetrahydrofolate + L-serine [RHEA:15481]
  Cofactors: pyridoxal 5'-phosphate
  Location: Cytoplasm
  Function: Catalyzes the reversible interconversion of serine and glycine with tetrahydrofolate (THF) serving as the one-carbon carrier. This reaction serves as the major source of one-carbon groups required for the biosynthesis of purines, thymidylate, methionine, and other important biomolecules. Also exhibits THF-independent aldolase activity toward beta-hydroxyamino acids, producing glycine and aldehydes, via a retro-aldol mechanism.
  Evidence for the pathway: by sequence model
